Reaction: succinate + glyoxylate = isocitrate(3-)
Mass and charge balanced.
Compounds:
- succinate (MNXM25; chebi:30031), C4H4O4, charge -2, SMILES O=C([O-])CCC(=O)[O-]
- glyoxylate (MNXM69; chebi:36655), C2HO3, charge -1, SMILES O=CC(=O)[O-]
- isocitrate(3-) (MNXM89661; chebi:16087), C6H5O7, charge -3, SMILES O=C([O-])CC(C(=O)[O-])C(O)C(=O)[O-]

The same reaction in each source database:
- BiGG: Glyoxylate + Succinate = Isocitrate
- BiGG: Succinate + Glyoxylate = Isocitrate
- KEGG: Isocitrate <=> Succinate + Glyoxylate
- SABIO-RK: Isocitrate = Glyoxylate + Succinate
- ModelSEED: Isocitrate = Succinate + Glyoxalate
- VMH: Isocitrate => glyoxylate + Succinate

Names: Isocitrate lyase; isocitrate glyoxylate-lyase (succinate-forming); Isocitrate Lyase; Isocitrate glyoxylate-lyase; R00479; rxn414_x; rxn414_p; JM_Cre_142; isocitrate lyase
EC numbers: 4.1.3.1 (isocitrate lyase)
Source identifiers: BiGG ICL, BiGG ICL_1, BiGG ICL_x, KEGG R00479, SABIO-RK 911, ModelSEED rxn00336, ModelSEED rxn33532, ModelSEED rxn33534, ModelSEED rxn33880, VMH ICL
MetaNetX MNXR191123
